RHEA:35895: 1-hexadecanoyl-sn-glycero-3-phospho-(1'-sn-glycerol) + (9Z,12Z)-octadecadienoyl-CoA = 1-hexadecanoyl-2-(9Z,12Z-octadecadienoyl)-sn-glycero-3-phospho-(1'-sn-glycerol) + CoA

Left side:
- 1-hexadecanoyl-sn-glycero-3-phospho-(1'-sn-glycerol) [1-hexadecanoyl-sn-glycero-3-phospho-(1'-sn-glycerol)(1−)]: CHEBI:75158; formula C22H44O9P, charge -1; SMILES CCCCCCCCCCCCCCCC(=O)OC[C@@H](O)COP(=O)([O-])OC[C@@H](O)CO
- (9Z,12Z)-octadecadienoyl-CoA [linoleoyl-CoA(4−)]: CHEBI:57383; formula C39H62N7O17P3S, charge -4; SMILES CCCCC/C=C\C/C=C\CCCCCCCC(=O)SCCNC(=O)CCNC(=O)[C@H](O)C(C)(C)COP(=O)([O-])OP(=O)([O-])OC[C@H]1O[C@@H](n2cnc3c(N)ncnc32)[C@H](O)[C@@H]1OP(=O)([O-])[O-]
Right side:
- 1-hexadecanoyl-2-(9Z,12Z-octadecadienoyl)-sn-glycero-3-phospho-(1'-sn-glycerol) [1-hexadecanoyl-2-(9Z,12Z-octadecadienoyl)-sn-glycero-3-phospho-(1'-sn-glycerol)(1−)]: CHEBI:72840; formula C40H74O10P, charge -1; SMILES CCCCC/C=C\C/C=C\CCCCCCCC(=O)O[C@H](COC(=O)CCCCCCCCCCCCCCC)COP(=O)([O-])OC[C@@H](O)CO
- CoA [coenzyme A(4−)]: CHEBI:57287; formula C21H32N7O16P3S, charge -4; SMILES CC(C)(COP(=O)([O-])OP(=O)([O-])OC[C@H]1O[C@@H](n2cnc3c(N)ncnc32)[C@H](O)[C@@H]1OP(=O)([O-])[O-])[C@@H](O)C(=O)NCCC(=O)NCCS
Reaction SMILES (left to right): CCCCCCCCCCCCCCCC(=O)OC[C@@H](O)COP(=O)([O-])OC[C@@H](O)CO.CCCCC/C=C\C/C=C\CCCCCCCC(=O)SCCNC(=O)CCNC(=O)[C@H](O)C(C)(C)COP(=O)([O-])OP(=O)([O-])OC[C@H]1O[C@@H](N2C=NC3=C2N=CN=C3N)[C@H](O)[C@@H]1OP(=O)([O-])[O-]>>CCCCC/C=C\C/C=C\CCCCCCCC(=O)O[C@H](COC(=O)CCCCCCCCCCCCCCC)COP(=O)([O-])OC[C@@H](O)CO.CC(C)(COP(=O)([O-])OP(=O)([O-])OC[C@H]1O[C@@H](N2C=NC3=C2N=CN=C3N)[C@H](O)[C@@H]1OP(=O)([O-])[O-])[C@@H](O)C(=O)NCCC(=O)NCCS
Status: approved, chemically balanced.
Specific form of: 1-acyl-sn-glycero-3-phospho-(1'-sn-glycerol) + an acyl-CoA = a 1,2-diacyl-sn-glycero-3-phospho-(1'-sn-glycerol) + CoA (RHEA:33203)

Enzymes curated in Swiss-Prot (4 proteins, 4 organisms):
- Homo sapiens (Human): LCLAT1, Lysocardiolipin acyltransferase 1 (Q6UWP7; physiological direction left-to-right; experimental; PMID:19075029)
- Danio rerio (Zebrafish) (Brachydanio rerio): lclat1, Lysocardiolipin acyltransferase 1 (Q6NYV8; physiological direction left-to-right; by similarity)
- Gallus gallus (Chicken): LCLAT1, Lysocardiolipin acyltransferase 1 (Q5F3X0; physiological direction left-to-right; by similarity)
- Mus musculus (Mouse): Lclat1, Lysocardiolipin acyltransferase 1 (Q3UN02; physiological direction left-to-right; by similarity)

Literature: PMID:16620771
